Ruthenium Red
Sus scrofa, Comparative Toxicogenomics Database, MeSH D012430

Interactions in context:
- Ruthenium Red inhibits the reaction [Sodium affects the reaction [TRPV1 protein results in increased abundance of Calcium]] (PMID 18230619)
